Target: EGLN1
Organism: Homo sapiens
Identifier: Q9GZT9
Protein name: Egl nine homolog 1

Regulation collected from pathway and interaction resources:
- HIF1A (Hypoxia-inducible factor 1-alpha) activates EGLN1 [ACSN, BioGRID, DIP, HINT, HPRD, InnateDB, IntAct, Lit-BM-17, SPIKE, Wang; PMID 20028863, 19604478, 22946054, 31763849, 15721254, 16155211, 16407130, 16511565, 17069766, 17353276, 18063574, 18264140, 20724477, 20812988, 20840591, 23413029, 27561929, 33319810, 15474027, 24145445, 25361009, 26611735]
- OS9 (Protein OS-9) activates EGLN1 [HINT, HPRD, SPIKE, Wang; PMID 15721254, 21559462, 16391536]
- RPS6KB1 (Ribosomal protein S6 kinase beta-1) acts on EGLN1 [PhosphoSite; PMID 28199842, 34339019]
- ARNT (Aryl hydrocarbon receptor nuclear translocator) activates EGLN1 [InnateDB, Wang; PMID 24145445]
- ARNT+HIF1A complex acts on EGLN1 [SPIKE; PMID 15563275]
- EIF2S2 (Eukaryotic translation initiation factor 2 subunit 2) activates EGLN1 [SIGNOR; PMID 29530922]
- PRKAA1 (5'-AMP-activated protein kinase catalytic subunit alpha-1) inhibits EGLN1 [SIGNOR; PMID 35538889]
- Signalling regulators without a cited paper, each acts on EGLN1: PAK5 [PhosphoPoint]
- HIF1A (Hypoxia-inducible factor 1-alpha) induces transcription of EGLN1 [ExTRI, NTNU.Curated, PAZAR, Pavlidis2021, RegNetwork, TFe, TRED, TRRUST, DoRothEA confidence A; PMID 12839937, 15563275, 16157596, 18072750, 19628018, 20574527, 22075993, 22451659, 23487784, 24558194]
- EPAS1 (Endothelial PAS domain-containing protein 1) induces transcription of EGLN1 [ExTRI, PAZAR; PMID 22451659, 20061373]
- AR (Androgen receptor) regulates transcription of EGLN1 [HTRIdb; PMID 20610535]
- ARNT (Aryl hydrocarbon receptor nuclear translocator) regulates transcription of EGLN1 [PAZAR; PMID 15563275]
- ETV4 (ETS translocation variant 4) induces transcription of EGLN1 [ExTRI, NTNU.Curated, TRRUST, DoRothEA confidence D; PMID 22075993]
- FOXP3 (Forkhead box protein P3) regulates transcription of EGLN1 [HTRIdb; PMID 20554955]
- SIRT1 (NAD-dependent protein deacetylase sirtuin-1) represses transcription of EGLN1 [TRRUST; PMID 22245592]
- Phosphorylation at Ser61 by PRKAA1 [SIGNOR; PMID 35538889]
- Phosphorylation at Ser125 by RPS6KB1 [PhosphoSite]
- Phosphorylation at Ser136 by PRKAA1 [SIGNOR; PMID 35538889]
- Binding partners, no direction known: FKBP8 [ELM, HINT, InnateDB, IntAct, LMPID, Lit-BM-17; PMID 19546213, 23413029, 17353276, 19147576, 21559462, 27770548, 24145445]; ING4 [HPRD, Lit-BM-17; PMID 15897452, 17848618]; PTGES3 [ELM, HINT, LMPID; PMID 23413029, 33961781, 35271311]

Intercellular roles and location: intracellular, receptor